Type: protein
Organism: Homo sapiens

Curated causal relations that act on it:
DSCAML1 (Cell adhesion molecule DSCAML1) up-regulates the activity of [this protein] by binding.
  Evidence (PMID 30745319; Homo sapiens, neuron): Our findings now further suggest that STAT3 and the adaptor protein SH2D2A interact with tyrosine‐containing motifs within the DSCAM/L1 ICDs. The SH2 domains of both STAT3 and SH2D2A are known to bind to phosphorylated tyrosine residues in the context of such motifs. Thus, the interactions between DSCAMs and SH2‐domain containing proteins seem to play a central and conserved role in Dscam signaling in the context of dynamic changes of tyrosine‐phosphorylation levels.

PRKCZ (Protein kinase C zeta type) up-regulates [this protein] by phosphorylation at Ser11 (EGAEKGKsFKQRLVL).
  Evidence (PMID 21873454; Homo sapiens): Wt-pkc_-mediated phosphorylation of wt [this protein] in vitro. In the experiments, substitution of ser11 to ala markedly inhibited phosphorylation. the s11a mutation in fibroblasts caused a smoother cell periphery with fewer [this protein]-induced filopodia

Regulated entity: AQP9
Identifier: O43315
Protein name: Aquaporin-9